# Metaxalone Drug Metabolism Action Pathway (PW144773)

Organism: Homo sapiens
Category: Drug Action

## Compounds and other labels in the diagram
Metaxalone